Organism: Staphylococcus carnosus (strain TM300)

Member: Coproheme decarboxylase, gene chdC (Sca_0241), UniProt B9DKR5, EC 1.3.98.5
  Fe-coproporphyrin III + 2 H2O2 + 2 H(+) => heme b + 2 CO2 + 4 H2O [RHEA:56516]
  Fe-coproporphyrin III + H2O2 + H(+) => harderoheme III + CO2 + 2 H2O [RHEA:57940]
  harderoheme III + H2O2 + H(+) => heme b + CO2 + 2 H2O [RHEA:57944]
  Cofactors: Fe-coproporphyrin III
  Evidence for the pathway: by sequence model

Pathway: protoheme biosynthesis (porphyrin-containing compound metabolism) in Staphylococcus carnosus (strain TM300).
